HMGN3: innate immunity interactions
Curated in InnateDB. Organism: Homo sapiens.

- Phosphorylation of HMGN3 by SRPK1 (phosphorylation reaction; SRPK1 as enzyme, HMGN3 as enzyme target). protein kinase assay, PMID 23602568